SEC59 (SGD:S000004615)
Organism: Saccharomyces cerevisiae S288C
Type: Gene Ontology causal activity model

Annotated activities:
- SEC59 has dolichol kinase activity [PMID 12213788]
- SEC59 acts in dolichyl monophosphate biosynthetic process [PMID 12213788]
Other statements:
- SEC59 (located in endoplasmic reticulum membrane) [PMID 2657387]
- SEC59 (located in endoplasmic reticulum) [PMID 26928762]